Mtg1 (MGI:MGI:2685015)
GO-CAM causal activity model. Organism: Mus musculus.

Other statements:
- Mtg1 (located in mitochondrion) [high throughput direct assay: PMID 18614015]